Pathway figure: Human adrenal steroidogenesis pathway showing mineralocorticoid, glucocorticoid, and androgen synthesis
Paper: The use of purified rat Leydig cells complements the H295R screen to detect chemical-induced alterations in testosterone production. Nicole L. Botteri Principato, et al. Biol Reprod. 2018 Feb 1;98(2):239-249. PMC6691738, F1
Text mining of the figure suggests these Homo sapiens genes: CYP11B1, CYP11B2, CYP11A1, CYP21A2, CYP19A1, CYP17A1

Caption: Human adrenal steroidogenesis pathway showing mineralocorticoid, glucocorticoid, and androgen synthesis. Chemicals were chosen for screening in the Leydig cell assay based on observed changes in substrates upstream of testosterone synthesis that were detected by the HTS H295R steroidogenesis assay. Category 1 chemicals elicited a decrease in 17α-hydroxyprogesterone and did not decrease testosterone. Category 2 chemicals induced 11-deoxycorticosterone synthesis but did not decrease testosterone synthesis. The predominant pathways to corticosterone and testosterone in the rat are depicted with the large, shadowed arrows. Abbreviations: CYP11A1, cholesterol side chain cleavage; CYP17, 17α-hydroxylase/17, 20 lyase; 3β-HSD, 3β-hydroxysteroid dehydrogenase-D 5,4 isomerase; CYP21, 21-hydroxylase; CYP11B1, 11β-hydroxylase; CYP11B1/B2, 11β/18-hydroxylase; 17β-HSD, 17β-hydroxysteroid dehydrogenase; CYP19, aromatase.
